Module: Cremeomycin biosynthesis, aspartate/3,4-AHBA => cremeomycin
KEGG module M00951
Class: Pathway modules > Biosynthesis of other secondary metabolites > Biosynthesis of other antibiotics

## Reaction steps
1. L-Aspartate => (2S)-2-Nitrobutanedioate. L-Aspartate + 3 NADPH + 3 H+ + 3 Oxygen <=> (2S)-2-Nitrobutanedioate + 3 NADP+ + 4 H2O (R12907, EC 1.14.13.248); catalysed by L-aspartate N-monooxygenase (nitrosuccinate-forming) (creE, K25562).
2. (2S)-2-Nitrobutanedioate => Nitrite. (2S)-2-Nitrobutanedioate <=> Fumarate + Nitrite (R12947, EC 4.3.99.5); catalysed by nitrosuccinate lyase (creD, K25597).
3. New starting compound: 3-Amino-4-hydroxybenzoate => 3-Amino-2,4-dihydroxybenzoate. 3-Amino-4-hydroxybenzoate + NADPH + H+ + Oxygen <=> 3-Amino-2,4-dihydroxybenzoate + NADP+ + H2O (R12912, EC 1.14.13.249); catalysed by 3-amino-4-hydroxybenzoate 2-monooxygenase (creL, ptmB3, K25563).
4. 3-Amino-2,4-dihydroxybenzoate => 3-Amino-2-hydroxy-4-methoxybenzoate. S-Adenosyl-L-methionine + 3-Amino-2,4-dihydroxybenzoate <=> S-Adenosyl-L-homocysteine + 3-Amino-2-hydroxy-4-methoxybenzoate (R12928, EC 2.1.1.380); catalysed by 3-amino-4-hydroxybenzoate 4-O-methyltransferase (creN, K25594).
5. Nitrite + 3-Amino-2-hydroxy-4-methoxybenzoate => Cremeomycin. ATP + 3-Amino-2-hydroxy-4-methoxybenzoate + Nitrite <=> AMP + Diphosphate + Cremeomycin + H2O (R12943, EC 6.7.1.1); catalysed by 3-amino-2-hydroxy-4-methoxybenzoate diazotase (creM, K25598).

## Required orthologs, block by block
1. L-aspartate N-monooxygenase (nitrosuccinate-forming) (creE, K25562)
2. nitrosuccinate lyase (creD, K25597)
3. 3-amino-4-hydroxybenzoate 2-monooxygenase (creL, ptmB3, K25563)
4. 3-amino-4-hydroxybenzoate 4-O-methyltransferase (creN, K25594)
5. 3-amino-2-hydroxy-4-methoxybenzoate diazotase (creM, K25598)

## Logical definition
K25562 K25597 K25563 K25594 K25598

## Pathways
  Biosynthesis of various antibiotics (map00998)
  Metabolic pathways (map01100)
  Biosynthesis of secondary metabolites (map01110)

## References
  Waldman AJ et al. The Cremeomycin Biosynthetic Gene Cluster Encodes a Pathway for Diazo Formation. Chembiochem 16:2172-5 (2015) doi:10.1002/cbic.201500407
